A KEGG ortholog group

[Functional classification]
  KEGG Orthology (KO) > Brite Hierarchies > Protein families: genetic information processing > Transcription factors
  Transcription factors > Eukaryotic type > Zinc finger > Cys4 GATA-factors

The ortholog described above: GATA-type zinc finger protein 1
KEGG ortholog K21630
Symbol: ZGLP1

[Genes in model organisms]
  Homo sapiens (human): ZGLP1
  Mus musculus (house mouse): Zglp1
  Rattus norvegicus (rat): Zglp1
  Danio rerio (zebrafish): zglp1

[References]
  Li S et al. GLP-1: a novel zinc finger protein required in somatic cells of the gonad for germ cell development. Dev Biol 301:106-16 (2007) PMID:16982049
